Relations of Homo sapiens OR2AK2 in Comparative Toxicogenomics Database, through Pathway Commons
Pathway Commons computed the links between genes from records about chemicals. Many just mean that two genes share a chemical or a treatment in the cited papers.

OR2AK2 is affected by CGP 52608 [PMID 28238834]; aflatoxin B1 [PMID 27153756]; bisphenol A [PMID 31601247]; fulvestrant [PMID 31601247].
OR2AK2 is in a complex with RORA.